Global genome NER
KEGG network element N01425, Homo sapiens
Type: Reference

[Definition]
(CRL4+DDB2) == (XPC+RAD23A,RAD23B+CETN2) -> (XPC+CETN2) == (ERCC3+ERCC2) == (GTF2H) == (CAK)

[Steps]
(1) (CRL4+DDB2) (RBX1+CUL4A+DDB1+DDB2) forms a complex with (XPC+RAD23A,RAD23B+CETN2).
(2) (XPC+RAD23A,RAD23B+CETN2) leads to (XPC+CETN2).
(3) (XPC+CETN2) forms a complex with (ERCC3+ERCC2).
(4) (ERCC3+ERCC2) forms a complex with (GTF2H) (GTF2H1+GTF2H2+GTF2H3+GTF2H4+GTF2H5).
(5) (GTF2H) forms a complex with (CAK) (CDK7+CCNH+MNAT1).

[Genes]
  RBX1; ring-box 1 (GeneID 9978)
  CUL4A; cullin 4A (GeneID 8451)
  DDB1; damage specific DNA binding protein 1 (GeneID 1642)
  DDB2; damage specific DNA binding protein 2 (GeneID 1643)
  XPC; XPC complex subunit, DNA damage recognition and repair factor (GeneID 7508)
  RAD23A; RAD23 homolog A, nucleotide excision repair protein (GeneID 5886)
  RAD23B; RAD23 homolog B, nucleotide excision repair protein (GeneID 5887)
  CETN2; centrin 2 (GeneID 1069)
  ERCC3; ERCC excision repair 3, TFIIH core complex helicase subunit (GeneID 2071)
  ERCC2; ERCC excision repair 2, TFIIH core complex helicase subunit (GeneID 2068)
  GTF2H1; general transcription factor IIH subunit 1 (GeneID 2965)
  GTF2H2; general transcription factor IIH subunit 2 (GeneID 2966)
  GTF2H3; general transcription factor IIH subunit 3 (GeneID 2967)
  GTF2H4; general transcription factor IIH subunit 4 (GeneID 2968)
  GTF2H5; general transcription factor IIH subunit 5 (GeneID 404672)
  CDK7; cyclin dependent kinase 7 (GeneID 1022)
  CCNH; cyclin H (GeneID 902)
  MNAT1; MNAT1 component of CDK activating kinase (GeneID 4331)

[Network maps]
  Nucleotide excision repair (nt06502)

[Pathways]
  Nucleotide excision repair (hsa03420)

[References]
  Nakazawa Y et al. Mutations in UVSSA cause UV-sensitive syndrome and impair RNA polymerase IIo processing in transcription-coupled nucleotide-excision repair. Nat Genet 44:586-92 (2012) doi:10.1038/ng.2229
  Krasikova Y et al. Nucleotide Excision Repair: From Molecular Defects to Neurological Abnormalities. Int J Mol Sci 22:6220 (2021) doi:10.3390/ijms22126220
